Reaction: Valproic acid <=> 2-n-Propyl-2-pentenoic acid
KEGG reaction R08336

## Equation
Valproic acid <=> 2-n-Propyl-2-pentenoic acid

## Compounds
- Valproic acid (C07185, C8H16O2)
- 2-n-Propyl-2-pentenoic acid (C16653, C8H14O2)

## Substrate-product pairs
- Valproic acid / 2-n-Propyl-2-pentenoic acid (RC02236)

## Pathways
- Drug metabolism - cytochrome P450 (map00982)

## Comment
- beta-oxidateion
- incomplete reaction
